C6a-C8x:O6a+O6a+*+*-*+*+C8y+N5x:*-*
KEGG reaction class RC00876 (atom-type changes at the reaction centre, the different atoms and the matched atoms)
